aspalathin
Mus musculus, Comparative Toxicogenomics Database, MeSH C517016

Effects on cell and tissue processes:
- aspalathin inhibits the reaction [lipopolysaccharide, Escherichia coli O111 B4 results in increased leukocyte migration involved in inflammatory response], in Peritoneal Cavity (PMID 25655391)
- aspalathin inhibits the reaction [F2 protein results in increased platelet aggregation], in Plasma (PMID 25325928)
- aspalathin inhibits the reaction [lipopolysaccharide, Escherichia coli O111 B4 affects regulation of vascular permeability], in Peritoneal Cavity (PMID 25655391)
